Organism: Prochlorococcus marinus (strain MIT 9303)

Sub-pathway: L-seryl-tRNA(Sec) from L-serine and tRNA(Sec)
Step 1 of 1: Serine--tRNA ligase, gene serS (P9303_06061), UniProt A2C798, EC 6.1.1.11
  tRNA(Ser) + L-serine + ATP = L-seryl-tRNA(Ser) + AMP + diphosphate + H(+) [RHEA:12292]
  tRNA(Sec) + L-serine + ATP = L-seryl-tRNA(Sec) + AMP + diphosphate + H(+) [RHEA:42580]
  Location: Cytoplasm
  Evidence for the pathway: by sequence model

Pathway: selenocysteinyl-tRNA(Sec) biosynthesis (aminoacyl-trna biosynthesis) in Prochlorococcus marinus (strain MIT 9303).
